Reaction: 1,2-Diacyl-sn-glycerol (1-hexadecanoyl,2-(9Z)-octadecenoyl, 16:0/18:1(9Z)) + 1-octadecanoyl,2-(9Z)-octadecenoyl-sn-glycerol 3-phosphate = Triacylglycerol (16:0/18:1(9Z)/18:1(9Z)) + 1-octadecanoyl-sn-glycero-3-phosphate
Not balanced or not checked.
Compounds:
- 1,2-Diacyl-sn-glycerol (1-hexadecanoyl,2-(9Z)-octadecenoyl, 16:0/18:1(9Z)) (MNXM145574; biggM:12dgr1601819Z)
- 1-octadecanoyl,2-(9Z)-octadecenoyl-sn-glycerol 3-phosphate (MNXM145678; biggM:pa1801819Z)
- Triacylglycerol (16:0/18:1(9Z)/18:1(9Z)) (MNXM728555; biggM:tag1601819Z1819Z)
- 1-octadecanoyl-sn-glycero-3-phosphate (MNXM734212; chebi:74565), C21H41O7P, charge -2, SMILES CCCCCCCCCCCCCCCCCC(=O)OC[C@@H](O)COP(=O)([O-])[O-]

The same reaction in each source database:
- BiGG: 1-octadecanoyl-sn-glycerol 3-phosphate + Triacylglycerol (16:0/18:1(9Z)/18:1(9Z)) = 1,2-Diacyl-sn-glycerol (1-hexadecanoyl,2-(9Z)-octadecenoyl, 16:0/18:1(9Z)) + 1-octadecanoyl,2-(9Z)-octadecenoyl-sn-glycerol 3-phosphate

Names: Phospholipid: diacylglycerol acyltransferase (18:1(9Z))

Source identifiers: BiGG PLDAGAT1601819Z1819Z2
MetaNetX MNXR102916
